Drug: Enclomiphene (USAN)
KEGG drug D08910
Also called: trans-Clomiphene

Properties
Formula: C26H28ClNO
Exact mass: 405.1859
Mol weight: 405.96

Efficacy
Gonadotropin stimulant, Estrogen receptor agonist/antagonist

Targets
NR3A (ESR)

Pathways of the targets
Estrogen signaling pathway (hsa04915)

Class
Antineoplastic
DG01585  Estrogen receptor antagonist

Classification
Drug groups > Antineoplastic > DG01585  Estrogen receptor antagonist > DG01992  Enclomiphene
Target-based classification of drugs > Nuclear receptors > Estrogen like receptors > Estrogen receptor > NR3A (ESR)

Comment
trans isomer of Clomiphene
Chemical structure group: DG01992

Cross-references
CAS: 15690-57-0
PubChem: 96025593
PDB-CCD: 53Q[PDBj]
LigandBox: D08910
NIKKAJI: J9.012C
